Pathway: (S)-allantoin degradation
Organism: Pseudomonas syringae pv. syringae (strain B728a)

Class: Nitrogen metabolism

Member: Ureidoglycolate lyase, gene allA (Psyr_1806), UniProt Q4ZVG9, EC 4.3.2.3
  (S)-ureidoglycolate = urea + glyoxylate [RHEA:11304]
  Cofactors: Ni(2+)
  Evidence for the pathway: by sequence model

Sub-pathway: (S)-ureidoglycolate from allantoate (aminidohydrolase route)
Step 1 of 1: Probable allantoicase, gene alc (Psyr_1807), UniProt Q4ZVG8, EC 3.5.3.4
  allantoate + H2O = (S)-ureidoglycolate + urea [RHEA:11016]
  Evidence for the pathway: by sequence model
